Organism: Homo sapiens

Regulation collected from pathway and interaction resources:
RNF40 (E3 ubiquitin-protein ligase BRE1B) activates [this gene product] [HINT, IntAct, SPIKE; PMID 16307923, 19410543, 27569044, 30649429, 33961781, 35271311, 37633270, 38519511, 21362549]
ATM (Serine-protein kinase ATM) activates [this gene product] [HPRD, PhosphoSite, REACH, SIGNOR, SPIKE, Sparser, iPTMnet, phosphoELM; PMID 21362549, 26184323, 33199825, 21763684, 17525332]
ATR (Serine/threonine-protein kinase ATR) acts on [this gene product] [SPIKE; PMID 17478428]
BIRC6+RPS27A complex activates [this gene product] [SIGNOR; PMID 34199813]
BIRC6+UBA52 complex activates [this gene product] [SIGNOR; PMID 34199813]
BIRC6+UBB complex activates [this gene product] [SIGNOR; PMID 34199813]
BIRC6+UBC complex activates [this gene product] [SIGNOR; PMID 34199813]
RPS27A+UBE2A complex activates [this gene product] [SIGNOR; PMID 34199813]
RPS27A+UBE2B complex activates [this gene product] [SIGNOR; PMID 34199813]
RPS27A+UBE2C complex activates [this gene product] [SIGNOR; PMID 34199813]
RPS27A+UBE2D1 complex activates [this gene product] [SIGNOR; PMID 34199813]
RPS27A+UBE2D2 complex activates [this gene product] [SIGNOR; PMID 34199813]
RPS27A+UBE2D3 complex activates [this gene product] [SIGNOR; PMID 34199813]
RPS27A+UBE2D4 complex activates [this gene product] [SIGNOR; PMID 34199813]
RPS27A+UBE2E1 complex activates [this gene product] [SIGNOR; PMID 34199813]
RPS27A+UBE2E2 complex activates [this gene product] [SIGNOR; PMID 34199813]
RPS27A+UBE2E3 complex activates [this gene product] [SIGNOR; PMID 34199813]
RPS27A+UBE2G1 complex activates [this gene product] [SIGNOR; PMID 34199813]
RPS27A+UBE2G2 complex activates [this gene product] [SIGNOR; PMID 34199813]
RPS27A+UBE2H complex activates [this gene product] [SIGNOR; PMID 34199813]
RPS27A+UBE2I complex activates [this gene product] [SIGNOR; PMID 34199813]
RPS27A+UBE2J1 complex activates [this gene product] [SIGNOR; PMID 34199813]
RPS27A+UBE2J2 complex activates [this gene product] [SIGNOR; PMID 34199813]
RPS27A+UBE2K complex activates [this gene product] [SIGNOR; PMID 34199813]
RPS27A+UBE2L3 complex activates [this gene product] [SIGNOR; PMID 34199813]
RPS27A+UBE2L5 complex activates [this gene product] [SIGNOR; PMID 34199813]
RPS27A+UBE2L6 complex activates [this gene product] [SIGNOR; PMID 34199813]
RPS27A+UBE2M complex activates [this gene product] [SIGNOR; PMID 34199813]
RPS27A+UBE2N complex activates [this gene product] [SIGNOR; PMID 34199813]
RPS27A+UBE2NL complex activates [this gene product] [SIGNOR; PMID 34199813]
RPS27A+UBE2Q1 complex activates [this gene product] [SIGNOR; PMID 34199813]
RPS27A+UBE2Q2 complex activates [this gene product] [SIGNOR; PMID 34199813]
RPS27A+UBE2R2 complex activates [this gene product] [SIGNOR; PMID 34199813]
RPS27A+UBE2S complex activates [this gene product] [SIGNOR; PMID 34199813]
RPS27A+UBE2T complex activates [this gene product] [SIGNOR; PMID 34199813]
RPS27A+UBE2U complex activates [this gene product] [SIGNOR; PMID 34199813]
RPS27A+UBE2V1 complex activates [this gene product] [SIGNOR; PMID 34199813]
RPS27A+UBE2V2 complex activates [this gene product] [SIGNOR; PMID 34199813]
RPS27A+UBE2W complex activates [this gene product] [SIGNOR; PMID 34199813]
RPS27A+UBE2Z complex activates [this gene product] [SIGNOR; PMID 34199813]
UBA52+UBE2A complex activates [this gene product] [SIGNOR; PMID 34199813]
UBA52+UBE2B complex activates [this gene product] [SIGNOR; PMID 34199813]
UBA52+UBE2C complex activates [this gene product] [SIGNOR; PMID 34199813]
UBA52+UBE2D1 complex activates [this gene product] [SIGNOR; PMID 34199813]
UBA52+UBE2D2 complex activates [this gene product] [SIGNOR; PMID 34199813]
UBA52+UBE2D3 complex activates [this gene product] [SIGNOR; PMID 34199813]
UBA52+UBE2D4 complex activates [this gene product] [SIGNOR; PMID 34199813]
UBA52+UBE2E1 complex activates [this gene product] [SIGNOR; PMID 34199813]
UBA52+UBE2E2 complex activates [this gene product] [SIGNOR; PMID 34199813]
UBA52+UBE2E3 complex activates [this gene product] [SIGNOR; PMID 34199813]
UBA52+UBE2G1 complex activates [this gene product] [SIGNOR; PMID 34199813]
UBA52+UBE2G2 complex activates [this gene product] [SIGNOR; PMID 34199813]
UBA52+UBE2H complex activates [this gene product] [SIGNOR; PMID 34199813]
UBA52+UBE2I complex activates [this gene product] [SIGNOR; PMID 34199813]
UBA52+UBE2J1 complex activates [this gene product] [SIGNOR; PMID 34199813]
UBA52+UBE2J2 complex activates [this gene product] [SIGNOR; PMID 34199813]
UBA52+UBE2K complex activates [this gene product] [SIGNOR; PMID 34199813]
UBA52+UBE2L3 complex activates [this gene product] [SIGNOR; PMID 34199813]
UBA52+UBE2L5 complex activates [this gene product] [SIGNOR; PMID 34199813]
UBA52+UBE2L6 complex activates [this gene product] [SIGNOR; PMID 34199813]
UBA52+UBE2M complex activates [this gene product] [SIGNOR; PMID 34199813]
UBA52+UBE2N complex activates [this gene product] [SIGNOR; PMID 34199813]
UBA52+UBE2NL complex activates [this gene product] [SIGNOR; PMID 34199813]
UBA52+UBE2Q1 complex activates [this gene product] [SIGNOR; PMID 34199813]
UBA52+UBE2Q2 complex activates [this gene product] [SIGNOR; PMID 34199813]
UBA52+UBE2R2 complex activates [this gene product] [SIGNOR; PMID 34199813]
UBA52+UBE2S complex activates [this gene product] [SIGNOR; PMID 34199813]
UBA52+UBE2T complex activates [this gene product] [SIGNOR; PMID 34199813]
UBA52+UBE2U complex activates [this gene product] [SIGNOR; PMID 34199813]
UBA52+UBE2V1 complex activates [this gene product] [SIGNOR; PMID 34199813]
UBA52+UBE2V2 complex activates [this gene product] [SIGNOR; PMID 34199813]
UBA52+UBE2W complex activates [this gene product] [SIGNOR; PMID 34199813]
UBA52+UBE2Z complex activates [this gene product] [SIGNOR; PMID 34199813]
UBB+UBE2A complex activates [this gene product] [SIGNOR; PMID 34199813]
UBB+UBE2B complex activates [this gene product] [SIGNOR; PMID 34199813]
UBB+UBE2C complex activates [this gene product] [SIGNOR; PMID 34199813]
UBB+UBE2D1 complex activates [this gene product] [SIGNOR; PMID 34199813]
UBB+UBE2D2 complex activates [this gene product] [SIGNOR; PMID 34199813]
UBB+UBE2D3 complex activates [this gene product] [SIGNOR; PMID 34199813]
UBB+UBE2D4 complex activates [this gene product] [SIGNOR; PMID 34199813]
UBB+UBE2E1 complex activates [this gene product] [SIGNOR; PMID 34199813]
UBB+UBE2E2 complex activates [this gene product] [SIGNOR; PMID 34199813]
UBB+UBE2E3 complex activates [this gene product] [SIGNOR; PMID 34199813]
UBB+UBE2G1 complex activates [this gene product] [SIGNOR; PMID 34199813]
UBB+UBE2G2 complex activates [this gene product] [SIGNOR; PMID 34199813]
UBB+UBE2H complex activates [this gene product] [SIGNOR; PMID 34199813]
UBB+UBE2I complex activates [this gene product] [SIGNOR; PMID 34199813]
UBB+UBE2J1 complex activates [this gene product] [SIGNOR; PMID 34199813]
UBB+UBE2J2 complex activates [this gene product] [SIGNOR; PMID 34199813]
UBB+UBE2K complex activates [this gene product] [SIGNOR; PMID 34199813]
UBB+UBE2L3 complex activates [this gene product] [SIGNOR; PMID 34199813]
UBB+UBE2L5 complex activates [this gene product] [SIGNOR; PMID 34199813]
UBB+UBE2L6 complex activates [this gene product] [SIGNOR; PMID 34199813]
UBB+UBE2M complex activates [this gene product] [SIGNOR; PMID 34199813]
UBB+UBE2N complex activates [this gene product] [SIGNOR; PMID 34199813]
UBB+UBE2NL complex activates [this gene product] [SIGNOR; PMID 34199813]
UBB+UBE2Q1 complex activates [this gene product] [SIGNOR; PMID 34199813]
UBB+UBE2Q2 complex activates [this gene product] [SIGNOR; PMID 34199813]
UBB+UBE2R2 complex activates [this gene product] [SIGNOR; PMID 34199813]
UBB+UBE2S complex activates [this gene product] [SIGNOR; PMID 34199813]
UBB+UBE2T complex activates [this gene product] [SIGNOR; PMID 34199813]
UBB+UBE2U complex activates [this gene product] [SIGNOR; PMID 34199813]
UBB+UBE2V1 complex activates [this gene product] [SIGNOR; PMID 34199813]
UBB+UBE2V2 complex activates [this gene product] [SIGNOR; PMID 34199813]
UBB+UBE2W complex activates [this gene product] [SIGNOR; PMID 34199813]
UBB+UBE2Z complex activates [this gene product] [SIGNOR; PMID 34199813]
UBC+UBE2A complex activates [this gene product] [SIGNOR; PMID 34199813]
UBC+UBE2B complex activates [this gene product] [SIGNOR; PMID 34199813]
UBC+UBE2C complex activates [this gene product] [SIGNOR; PMID 34199813]
UBC+UBE2D1 complex activates [this gene product] [SIGNOR; PMID 34199813]
UBC+UBE2D2 complex activates [this gene product] [SIGNOR; PMID 34199813]
UBC+UBE2D3 complex activates [this gene product] [SIGNOR; PMID 34199813]
UBC+UBE2D4 complex activates [this gene product] [SIGNOR; PMID 34199813]
UBC+UBE2E1 complex activates [this gene product] [SIGNOR; PMID 34199813]
UBC+UBE2E2 complex activates [this gene product] [SIGNOR; PMID 34199813]
UBC+UBE2E3 complex activates [this gene product] [SIGNOR; PMID 34199813]
UBC+UBE2G1 complex activates [this gene product] [SIGNOR; PMID 34199813]
UBC+UBE2G2 complex activates [this gene product] [SIGNOR; PMID 34199813]
UBC+UBE2H complex activates [this gene product] [SIGNOR; PMID 34199813]
UBC+UBE2I complex activates [this gene product] [SIGNOR; PMID 34199813]
UBC+UBE2J1 complex activates [this gene product] [SIGNOR; PMID 34199813]
UBC+UBE2J2 complex activates [this gene product] [SIGNOR; PMID 34199813]
UBC+UBE2K complex activates [this gene product] [SIGNOR; PMID 34199813]
UBC+UBE2L3 complex activates [this gene product] [SIGNOR; PMID 34199813]
UBC+UBE2L5 complex activates [this gene product] [SIGNOR; PMID 34199813]
UBC+UBE2L6 complex activates [this gene product] [SIGNOR; PMID 34199813]
UBC+UBE2M complex activates [this gene product] [SIGNOR; PMID 34199813]
UBC+UBE2N complex activates [this gene product] [SIGNOR; PMID 34199813]
UBC+UBE2NL complex activates [this gene product] [SIGNOR; PMID 34199813]
UBC+UBE2Q1 complex activates [this gene product] [SIGNOR; PMID 34199813]
UBC+UBE2Q2 complex activates [this gene product] [SIGNOR; PMID 34199813]
UBC+UBE2R2 complex activates [this gene product] [SIGNOR; PMID 34199813]
UBC+UBE2S complex activates [this gene product] [SIGNOR; PMID 34199813]
UBC+UBE2T complex activates [this gene product] [SIGNOR; PMID 34199813]
UBC+UBE2U complex activates [this gene product] [SIGNOR; PMID 34199813]
UBC+UBE2V1 complex activates [this gene product] [SIGNOR; PMID 34199813]
UBC+UBE2V2 complex activates [this gene product] [SIGNOR; PMID 34199813]
UBC+UBE2W complex activates [this gene product] [SIGNOR; PMID 34199813]
UBC+UBE2Z complex activates [this gene product] [SIGNOR; PMID 34199813]
E2F4 (Transcription factor E2F4) regulates transcription of [this gene product] [HTRIdb; PMID 17531812]
Phosphorylation at Ser172 by ATM [PhosphoSite, REACH, SIGNOR, Sparser; PMID 26184323, 33199825, 21362549]
Phosphorylation at Ser522 by ATM [HPRD, PhosphoSite, phosphoELM]
Phosphorylation at Ser545 by ATM [HPRD, PhosphoSite, phosphoELM]
Binding partners, no direction known: AMOTL2 [HuRI, IntAct; PMID 31515488, 32296183]; BRK1 [HINT, IntAct; PMID 33961781, 32814053]; CDC73 [HINT, HuRI, Lit-BM-17; PMID 22021426, 27462432]; HTT [IntAct, Lit-BM-17; PMID 17500595, 23275563, 32814053]; [this gene product] [HINT, HuRI; PMID 19410543, 21443952, 27569044]

Intercellular roles and location: intracellular

Target: RNF20
Identifier: Q5VTR2
Protein name: E3 ubiquitin-protein ligase BRE1A